Organism: Homo sapiens
Location: Cytoplasmic
General function: Involved in DNA binding
Domains: Hormone_recep (PF00104), zf-C4 (PF00105), PPARgamma_N (PF12577)

Associated metabolites
Tridecanoic acid; Myristic acid; Palmitic acid; Heptadecanoyl CoA; Stearic acid; Arachidonic acid; Arachidic acid; Heptadecanoic acid; Pentadecanoic acid

Gene Ontology
Component: nucleus; intracellular membrane-bounded organelle; membrane-bounded organelle; organelle
Function: cation binding; sequence-specific dna binding transcription factor activity; steroid hormone receptor activity; ligand-dependent nuclear receptor activity; sequence-specific dna binding; receptor activity; dna binding; nucleic acid binding; signal transducer activity; molecular transducer activity; ion binding; metal ion binding; binding; transition metal ion binding; zinc ion binding
Process: regulation of macromolecule metabolic process; biological regulation; regulation of biological process; regulation of metabolic process; regulation of transcription, dna-dependent; regulation of transcription; regulation of gene expression

Protein: CREB3L2-PPARgamma (UniProt Q86WD1, HMDBP11388)